Protein lipoylation via endogenous pathway in Arthrobacter sp. (strain FB24)

Class: Protein modification

Sub-pathway: protein N(6)-(lipoyl)lysine from octanoyl-[acyl-carrier-protein]
Step 1 of 2: Octanoyltransferase, gene lipB (Arth_1605), UniProt A0JVC9, EC 2.3.1.181
  octanoyl-[ACP] + L-lysyl-[protein] = N(6)-octanoyl-L-lysyl-[protein] + holo-[ACP] + H(+) [RHEA:17665]
  Location: Cytoplasm
  Function: Catalyzes the transfer of endogenously produced octanoic acid from octanoyl-acyl-carrier-protein onto the lipoyl domains of lipoate-dependent enzymes. Lipoyl-ACP can also act as a substrate although octanoyl-ACP is likely to be the physiological substrate.
  Evidence for the pathway: by sequence model
